Organism: Bacteria and Archaea
Source: COG database 2024

Orthologous groups:
- BioD: Dethiobiotin synthetase (COG0132; category coenzyme transport and metabolism; PDB 1DTS)
- BioF: 7-keto-8-aminopelargonate synthetase or related enzyme (COG0156; category coenzyme transport and metabolism; PDB 1BS0)
- BioA: Adenosylmethionine-8-amino-7-oxononanoate aminotransferase (COG0161; category coenzyme transport and metabolism; PDB 1MLY)
- BirA2: Biotin-protein ligase (COG0340; category coenzyme transport and metabolism; PMID 32188788; PDB 1BIA)
- BioB: Biotin synthase or related enzyme (COG0502; category coenzyme transport and metabolism; PDB 1R30)
- BioW: Pimeloyl-CoA synthetase (COG1424; category coenzyme transport and metabolism; PDB 5FLG)
- CypX: Cytochrome P450 (COG2124; category secondary metabolites biosynthesis, transport and catabolism, defense mechanisms; PDB 3A4Z)
- UbiE: Ubiquinone/menaquinone biosynthesis C-methylase UbiE/MenG or 23S rRNA G745 methylase RmlAII or tRNA-U5 methylase TRM9 (COG2226; category coenzyme transport and metabolism, translation, ribosomal structure and biogenesis; PMID 31719185, 26670883; PDB 4OBW)

Pathway or functional system: Biotin biosynthesis
